Drug: Ranitidine hydrochloride (JP18/USP)
KEGG drug D00673
Also called: Zantac (TN)

Properties:
* Formula: C13H22N4O3S. HCl
* Exact mass: 350.1179
* Mol weight: 350.87

Efficacy:
* Anti-ulcerative, H2 receptor antagonist

Diseases:
* Duodenal ulcer
* Zollinger-Ellison syndrome
* Gastric ulcer
* GERD

Targets:
* HRH2

Pathways of the targets:
* Calcium signaling pathway (hsa04020)
* Neuroactive ligand-receptor interaction (hsa04080)
* Gastric acid secretion (hsa04971)

Metabolism:
* Transporter: SLC22A2

Interactions:
* CYP inhibition: CYP2D6, CYP3A
* Transporter inhibition: SLC22A2

Class:
* Gastrointestinal agent
* DG01975  Agents for peptic ulcer
* DG01481  Histamine receptor H2 antagonist
* Metabolizing enzyme inhibitor
* DG01645  CYP2D6 inhibitor
* DG02852  CYP3A/CYP3A4 inhibitor
* Transporter substrate
* DG02854  SLC22A2 substrate
* Transporter inhibitor
* DG02863  SLC22A2 inhibitor

Products:
* RANITIDINE (A-S Medication Solutions), RANITIDINE (Ajanta Pharma USA), RANITIDINE (Amneal Pharmaceuticals LLC), RANITIDINE (Amneal Pharmaceuticals LLC), RANITIDINE (Amneal Pharmaceuticals of New York LLC), RANITIDINE (Aphena Pharma Solutions - Tennessee), RANITIDINE (Aphena Pharma Solutions - Tennessee), RANITIDINE (Aphena Pharma Solutions - Tennessee), RANITIDINE (Aphena Pharma Solutions - Tennessee), RANITIDINE (Aphena Pharma Solutions - Tennessee), RANITIDINE (Aphena Pharma Solutions - Tennessee), RANITIDINE (Bryant Ranch Prepack), RANITIDINE (Bryant Ranch Prepack), RANITIDINE (Bryant Ranch Prepack), RANITIDINE (Bryant Ranch Prepack), RANITIDINE (Bryant Ranch Prepack), RANITIDINE (Bryant Ranch Prepack), RANITIDINE (Bryant Ranch Prepack), RANITIDINE (Bryant Ranch Prepack), RANITIDINE (Bryant Ranch Prepack), RANITIDINE (Glenmark Pharmaceuticals), RANITIDINE (Golden State Medical Supply), RANITIDINE (Medsource Pharmaceuticals), RANITIDINE (NuCare Pharmaceuticals), RANITIDINE (NuCare Pharmaceuticals), RANITIDINE (NuCare Pharmaceuticals), RANITIDINE (NuCare Pharmaceuticals), RANITIDINE (NuCarePharmaceuticals), RANITIDINE (Pharmaceutical Associates), RANITIDINE (Quality Care Products), RANITIDINE (REMEDYREPACK), RANITIDINE (St. Mary's Medical Park Pharmacy), RANITIDINE (Strides Pharma Science Limited), RANITIDINE (Wockhardt USA LLC.), RANITIDINE (A-S Medication Solutions), RANITIDINE HYDROCHLORIDE (Cadila Healthcare Limited), RANITIDINE HYDROCHLORIDE (Cadila Healthcare Limited), RANITIDINE HYDROCHLORIDE (Dr. Reddy's Laboratories Limited), RANITIDINE (Lannett Company), RANITIDINE HYDROCHLORIDE (Sandoz), RANITIDINE HYDROCHLORIDE (Zydus Pharmaceuticals (USA)), RANITIDINE HYDROCHLORIDE (Zydus Pharmaceuticals (USA))

Classification:
* Anatomical Therapeutic Chemical (ATC) classification > A ALIMENTARY TRACT AND METABOLISM > A02 DRUGS FOR ACID RELATED DISORDERS > A02B DRUGS FOR PEPTIC ULCER AND GASTRO-OESOPHAGEAL REFLUX DISEASE (GORD) > A02BA H2-receptor antagonists > A02BA02 Ranitidine
* USP drug classification > Gastrointestinal Agents > Histamine2 (H2) Receptor Antagonists > Ranitidine
* Classification of Japanese OTC drugs > Agents for digestive organs > 09 Histamine H2 receptor blocker containing drugs
* Risk category of Japanese OTC drugs > First-class OTC drugs > Inorganic and organic chemicals > Ranitidine
* Drug groups > Gastrointestinal agent > DG01975  Agents for peptic ulcer > DG01481  Histamine receptor H2 antagonist > DG00018  Ranitidine
* Drug groups > Metabolizing enzyme inhibitor > DG01645  CYP2D6 inhibitor > DG00018  Ranitidine
* Drug groups > Metabolizing enzyme inhibitor > DG02852  CYP3A/CYP3A4 inhibitor > DG00018  Ranitidine
* Drug groups > Transporter substrate > DG02854  SLC22A2 substrate > DG00018  Ranitidine
* Drug groups > Transporter inhibitor > DG02863  SLC22A2 inhibitor > DG00018  Ranitidine
* Drug classes > Gastrointestinal agent > DG01481  Histamine receptor H2 antagonist
* Target-based classification of drugs > G Protein-coupled receptors > Rhodopsin family > Histamine > HRH2
* Drugs listed in the Japanese Pharmacopoeia > Chemicals
* Drug metabolizing enzymes and transporters [br08309.html] > Drug metabolizing enzymes
* Drug metabolizing enzymes and transporters [br08309.html] > Drug transporters
* Rx-to-OTC switch list in Japan [br08314.html]

Comment:
* ATC code: A02BA02
* Chemical structure group: DG00018
* Product (DG00018): D00673<US>

Cross-references:
* CAS: 66357-59-3
* PubChem: 7847739
* LigandBox: D00673
* NIKKAJI: J245.455F
